L-Lysine_biomass (cpd29809) in ModelSEED biochemistry

Formed in:
- L-Lysyl-tRNA <=> tRNA(Lys) + L-Lysine_biomass (rxn31127)
- L-Lysine <=> L-Lysine_biomass (rxn34288)